AEP3 (SGD:S000005926)
Organism: Saccharomyces cerevisiae S288C
Type: Gene Ontology causal activity model

Annotated activities:
- AEP3 has no recorded molecular function [no data found: GO_REF:0000015]
- AEP3 acts in mitochondrial translational initiation [genetic interaction: PMID 19843529]
Other statements:
- AEP3 (located in cytoplasm) [high throughput direct assay: PMID 11914276]
- AEP3 (located in mitochondrion) [high throughput direct assay: PMID 14562095]